Pathway: IMP biosynthesis via de novo pathway
Organism: Legionella pneumophila (strain Corby)

Class: Purine metabolism

Sub-pathway: 5-amino-1-(5-phospho-D-ribosyl)imidazole-4-carboxamide from 5-amino-1-(5-phospho-D-ribosyl)imidazole-4-carboxylate
Step 2 of 2: Adenylosuccinate lyase, gene purB (LPC_2494), UniProt A5IGB3, EC 4.3.2.2
  N(6)-(1,2-dicarboxyethyl)-AMP => fumarate + AMP [RHEA:16853]
  (2S)-2-[5-amino-1-(5-phospho-beta-D-ribosyl)imidazole-4-carboxamido]succinate => 5-amino-1-(5-phospho-beta-D-ribosyl)imidazole-4-carboxamide + fumarate [RHEA:23920]
